CLCNKB: pathway-derived functional interactions
Reactome functional interaction network. Organism: Homo sapiens.

- CLCNKB is functionally linked, without direction, to [same complex] BSND.